Reactions and enzymes of one metabolic pathway
- UDP-N-acetylglucosamine 6-dehydrogenase (EC 1.1.1.136): UDP-N-acetyl-alpha-D-glucosamine + 2 NAD+ + H2O = UDP-2-acetamido-2-deoxy-alpha-D-glucuronate + 2 NADH + 2 H+
   note: natural substrates
   ids: KEGG R00421; MetaCyc 1.1.1.136-RXN; SABIO-RK 876; BRENDA BR29202
- UDP-2-acetamido-3-amino-2,3-dideoxy-glucuronate N-acetyltransferase (EC 2.3.1.201): acetyl-CoA + UDP-2-acetamido-3-amino-2,3-dideoxy-alpha-D-glucuronate = CoA + UDP-2,3-diacetamido-2,3-dideoxy-alpha-D-glucuronate
   note: natural substrates
   ids: MetaCyc RXN-13589; BRENDA BR50174
- UDP-2-acetamido-2-deoxy-ribo-hexuluronate aminotransferase (EC 2.6.1.98): UDP-2-acetamido-3-amino-2,3-dideoxy-alpha-D-glucuronate + 2-oxoglutarate = UDP-2-acetamido-2-deoxy-alpha-D-ribo-hex-3-uluronate + L-glutamate
   note: A |FRAME: PYRIDOXAL_PHOSPHATE| protein. This enzyme participates in the biosynthetic pathway for |FRAME: CPD-10314|, an important precursor of B-band lipopolysaccharide. The enzymes from |FRAME: ORG-6217| and |FRAME: TAX-274| form a complex with the previous enzyme in the pathway, |FRAME: RXN-13585 "EC 1.1.1.at, UDP-N-acetyl-2-amino-2-deoxyglucuronate oxidase"|. ; natural substrates
   ids: MetaCyc RXN-13596; BRENDA BR50307
- UDP-N-acetyl-2-amino-2-deoxyglucuronate dehydrogenase (EC 1.1.1.335): UDP-N-acetyl-2-amino-2-deoxy-alpha-D-glucuronate + NAD+ = UDP-2-acetamido-2-deoxy-alpha-D-ribo-hex-3-uluronate + NADH + H+
   note: This enzyme participates in the biosynthetic pathway for |FRAME: CPD-10314|, an important precursor of B-band lipopolysaccharide. The enzymes from |FRAME: ORG-6217| and |FRAME: TAX-274| form a complex with the enzyme that catalyses the next step in the pathway, |FRAME: RXN-13596 "EC 2.6.1.o (UDP-2-acetamido-2-deoxy-ribo-hexuluronate aminotransferase"|). The enzyme also possesses an |FRAME: 2-HYDROXYGLUTARATE-DEHYDROGENASE-RXN "EC 1.1.99.2 (2-hydroxyglutarate dehydrogenase)"| activity, and utilizes the |FRAME: 2-KETOGLUTARATE| produced by EC 2.6.1.o to regenerate the tightly bound NAD+.  The enzymes from |FRAME: TAX-520| and |FRAME: TAX-536| do not bind |FRAME: NAD NAD+| as tightly and do not require |FRAME: 2-KETOGLUTARATE 2-oxoglutarate| to function.; natural substrates
   ids: MetaCyc RXN-13585; BRENDA BR50228
- UDP-2,3-diacetamido-2,3-dideoxyglucuronic acid 2-epimerase (EC 5.1.3.23): UDP-2,3-diacetamido-2,3-dideoxy-alpha-D-glucuronate = UDP-2,3-diacetamido-2,3-dideoxy-alpha-D-mannuronate
   note: natural substrates
   ids: MetaCyc 5.1.3.23-RXN; BRENDA BR48858
Gene names in square brackets are Swiss-Prot proteins with that EC number.

Pathway: UDP-2,3-diacetamido-2,3-dideoxy-alpha-D-mannuronate biosynthesis (MetaCyc pathway; reactions matched in BKMS-react)